QIN_4HPT/0.5HPT_UP
Arabidopsis thaliana, PlantGSEA

Up-regulated in 4hPT v 0.5hPT (Table S11 PubmedID:19714218)

For successful reproduction in flowering plants, a single-celled pollen tube must rapidly extend through female pistil tissue, locate female gametes, and deliver sperm. Pollen tubes undergo a dramatic transformation while growing in the pistil; they grow faster compared to tubes grown in vitro and become competent to perceive and respond to navigation cues secreted by the pistil. The genes expressed by pollen tubes in response to growth in the pistil have not been characterized. We used a surgical procedure to obtain large quantities of uncontaminated pollen tubes that grew through the pistil and defined their transcriptome by microarray analysis. Importantly, we identify a set of genes that are specifically expressed in pollen tubes in response to their growth in the pistil and are not expressed during other stages of pollen or plant development. We analyzed mutants in 33 pollen tube¨Cexpressed genes using a sensitive series of pollen function assays and demonstrate that seven of these genes are critical for pollen tube growth; two specifically disrupt growth in the pistil. By identifying pollen tube genes induced by the pistil and describing a mutant analysis scheme to understand their function, we lay the founDation for functional genomic analysis of pollen¨Cpistil interactions

Authors: Liming Lai and Xijin Ge
Collection: Literature

Genes (112):
AT4G21323 AT1G54050 AT5G10695 AT3G09540 AT3G15860 AT2G30630 AT5G09280 BG5 ABCB9 AT3G59460 AT3G26870 AT5G46200 LEA3 AT5G26100 AT1G59860 AT5G11820 AT2G21430 AT3G10300 AT1G69840 AT2G07020 AT3G47800 AGD11 RBK1 AT2G38920 AT5G03810
AT1G27620 SPP2 TET16 AT5G39200 AT2G46600 HSP81-2 AT1G04770 AT3G09440 AT1G53540 AT1G12320 AT5G35320 BETAG4 AT4G26830 AT1G18280 AT5G15560 ERD7 AT5G14470 PROPEP3 TET8 AT1G76640 UGE1 WRKY34 AT1G29770 CIPK18 AT4G18070
ACA4 AT2G31550 AT5G02730 NIP4;1 PUB23 AT4G02160 LSU2 AT5G20310 AT3G43550 AT1G60420 AT5G51440 AT2G37540 AT2G01920 AT2G38480 AT3G19690 NET2B HSP17.6II AT2G30310 AGP15 AT5G08480 CIPK13 AGP1 AT4G08670 BPS1 AT3G24790
RHS17 SOUL-1 STP4 AT2G19440 AT1G66220 PATL1 AT1G50740 CP1 BGLU14 AT1G42470 AT1G32920 AT5G13200 ERD14 AT3G19940 AT4G34600 AT5G46780 AT1G67670 AT5G36720 AT2G05160 AT5G35380 BAG6 AT5G45650 AT1G53010 Hsp70-2 Hop3
AT2G29500 AT3G05770 AT3G02125 UGE3 BGLU12 BGLU15 AT5G26220 PPCK2 AOX1A AT3G56540 AT4G12980 AT4G25040
